malate dehydrogenase (NADP+)
KEGG ortholog K00051
EC: 1.1.1.82

Reactions catalysed:
(S)-Malate + NADP+ <=> Oxaloacetate + NADPH + H+ (R00343)

Pathways:
Pyruvate metabolism (map00620)
Carbon fixation in photosynthetic organisms (map00710)
Metabolic pathways (map01100)
Microbial metabolism in diverse environments (map01120)
Carbon metabolism (map01200)

Modules:
C4-dicarboxylic acid cycle, NADP - malic enzyme type (M00172)

Functional classification:
Enzymes > 1. Oxidoreductases > 1.1  Acting on the CH-OH group of donors > 1.1.1  With NAD+ or NADP+ as acceptor > 1.1.1.82  malate dehydrogenase (NADP+)

Genes in model organisms:
Arabidopsis thaliana (thale cress): AT5G58330
Oryza sativa japonica (Japanese rice): P0543D10.7

Cross-references:
COG: COG2055 COG0039

References:
Heyno E et al. Putative role of the malate valve enzyme NADP-malate dehydrogenase in H2O2 signalling in Arabidopsis. Philos Trans R Soc Lond B Biol Sci 369:20130228 (2014) doi:10.1098/rstb.2013.0228
